# Ksr1-Mek-Braf-Erk complex, EGF induced
Organism: Mus musculus
Source: CORUM 5.0

Subunits:
Braf
Ksr1
Map2k1
Mapk3